Automatic matches of the figure's words to Homo sapiens gene names (unchecked): CREB3L4, CREB3, CREB1, ATF2, CREM, CREB3L3, CREB3L1, ATF1, CREB3L2, BDNF, MAP2K2, CREB5, MAP2K1, BCL2

Caption: Mitochondria and neurotrophic hypothesis in MDD pathophysiology. Chronic stress affects neuronal plasticity through decreased availability and transcription of neurotrophic factors such as brain-derived neurotrophic factor (BDNF). BDNF enhances mitochondrial activity through a bcl-2-dependent pathway. Loss of signalling by BDNF reduces neuronal plasticity and induces apoptosis. Mitochondria provide the substrate for formation of S-adenosylmethionine (SAM) which is required for various epigenetic modulations within the cell including of the genes responsible for neuronal plasticity. The density of astrocytes is also reduced in MDD individuals thereby affecting glutamine-glutamate ratio. Astrocytes transfer glutamine to the neurons, which is reconverted to glutamate by the mitochondrial glutaminase-2.
Paper: Mitochondria: A Connecting Link in the Major Depressive Disorder Jigsaw. Shilpa Sharma, et al. Curr Neuropharmacol. 2019 Jun;17(6):550-562. PMC6712299, F2
Pathway figure: Mitochondria and neurotrophic hypothesis in MDD pathophysiology
